S-adenosyl-L-methionine:nicotinate O-methyltransferase
KEGG reaction R13500

[Equation]
S-Adenosyl-L-methionine + Nicotinate <=> S-Adenosyl-L-homocysteine + Methyl nicotinate

[Compounds]
- S-Adenosyl-L-methionine (C00019, C15H22N6O5S)
- S-Adenosyl-L-homocysteine (C00021, C14H20N6O5S)
- Nicotinate (C00253, C6H5NO2)
- Methyl nicotinate (C23039, C7H7NO2)

[Pathways]
- Tropane, piperidine and pyridine alkaloid biosynthesis (map00960)

[Enzymes]
- nicotinate methyltransferase (EC 2.1.1.401)

[Orthologs]
- nicotinate methyltransferase (NaMT1, K28302): Arabidopsis NAMT1
